XMP biosynthesis via salvage pathway in Lactobacillus delbrueckii subsp. bulgaricus (strain ATCC BAA-365 / Lb-18)

Class: Purine metabolism

Sub-pathway: XMP from xanthine
Step 1 of 1: Xanthine phosphoribosyltransferase, gene xpt (LBUL_0250), UniProt Q04CA6, EC 2.4.2.22
  XMP + diphosphate = xanthine + 5-phospho-alpha-D-ribose 1-diphosphate [RHEA:10800]
  Location: Cytoplasm
  Evidence for the pathway: by sequence model
